Organism: Bacillus cereus (strain ATCC 14579 / DSM 31 / CCUG 7414 / JCM 2152 / NBRC 15305 / NCIMB 9373 / NCTC 2599 / NRRL B-3711)

Member: S-adenosylmethionine:tRNA ribosyltransferase-isomerase, gene queA (BC_4412), UniProt Q817W5, EC 2.4.99.17
  7-aminomethyl-7-carbaguanosine(34) in tRNA + S-adenosyl-L-methionine = epoxyqueuosine(34) in tRNA + adenine + L-methionine + 2 H(+) [RHEA:32155]
  Location: Cytoplasm
  Function: Transfers and isomerizes the ribose moiety from AdoMet to the 7-aminomethyl group of 7-deazaguanine (preQ1-tRNA) to give epoxyqueuosine (oQ-tRNA).
  Evidence for the pathway: by sequence model
Member: NADPH-dependent 7-cyano-7-deazaguanine reductase, gene queF (BC_1344), UniProt Q81G66, EC 1.7.1.13
  7-aminomethyl-7-carbaguanine + 2 NADP(+) = 7-cyano-7-carbaguanine + 2 NADPH + 3 H(+) [RHEA:13409]
  Location: Cytoplasm
  Function: Catalyzes the NADPH-dependent reduction of 7-cyano-7-deazaguanine (preQ0) to 7-aminomethyl-7-deazaguanine (preQ1).
  Evidence for the pathway: by sequence model
Member: Epoxyqueuosine reductase, gene queG (BC_0544), UniProt Q81I72, EC 1.17.99.6
  epoxyqueuosine(34) in tRNA + AH2 = queuosine(34) in tRNA + A + H2O [RHEA:32159]
  Cofactors: cob(II)alamin, [4Fe-4S] cluster
  Location: Cytoplasm
  Evidence for the pathway: by sequence model
Member: Queuine tRNA-ribosyltransferase, gene tgt (BC_4411), UniProt Q817W6, EC 2.4.2.29
  7-aminomethyl-7-carbaguanine + guanosine(34) in tRNA = 7-aminomethyl-7-carbaguanosine(34) in tRNA + guanine [RHEA:24104]
  Cofactors: Zn(2+)
  Evidence for the pathway: by sequence model

Pathway: tRNA-queuosine biosynthesis (trna modification) in Bacillus cereus (strain ATCC 14579 / DSM 31 / CCUG 7414 / JCM 2152 / NBRC 15305 / NCIMB 9373 / NCTC 2599 / NRRL B-3711).
